# cyclic nucleotide gated channel beta 3
KEGG ortholog K04953
Symbol: CNGB3

## Pathways
cAMP signaling pathway (map04024)

## Diseases
Achromatopsia (H00971)

## Functional classification
KEGG Orthology (KO) > Brite Hierarchies > Protein families: signaling and cellular processes > Ion channels
Ion channels > Voltage-gated cation channels > Cyclic nucleotide-gated channel (CNG)

## Genes in model organisms
Homo sapiens (human): CNGB3
Mus musculus (house mouse): Cngb3
Rattus norvegicus (rat): Cngb3
Danio rerio (zebrafish): cngb3.2, cngb3.1

## Cross-references
GO: 0005221
TC: 1.A.1.5.37

## References
Okada A et al. Functional role of hCngb3 in regulation of human cone cng channel: effect of rod monochromacy-associated mutations in hCNGB3 on channel function. Invest Ophthalmol Vis Sci 45:2324-32 (2004) doi:10.1167/iovs.03-1094
